Reaction: 1,2 ditetradecanoylglycerol (MNXM2902) + ATP (MNXM3) = ADP (MNXM40333) + 1,2-ditetradecanoyl-sn-glycerol 3-phosphate (MNXM737416)
Not balanced or not checked.
Compounds:
- 1,2 ditetradecanoylglycerol (MNXM2902; chebi:83320), C31H60O5, charge 0, SMILES CCCCCCCCCCCCCC(=O)OCC(CO)OC(=O)CCCCCCCCCCCCC
- ATP (MNXM3; chebi:30616), C10H12N5O13P3, charge -4, SMILES NC1=NC=NC2=C1N=CN2[C@@H]1O[C@H](COP(=O)([O-])OP(=O)([O-])OP(=O)([O-])[O-])[C@@H](O)[C@H]1O
- ADP (MNXM40333; chebi:456216), C10H12N5O10P2, charge -3, SMILES NC1=NC=NC2=C1N=CN2[C@@H]1O[C@H](COP(=O)([O-])OP(=O)([O-])[O-])[C@@H](O)[C@H]1O
- 1,2-ditetradecanoyl-sn-glycerol 3-phosphate (MNXM737416; seedM:cpd15522)

The same reaction in each source database:
- ModelSEED: ATP + 1,2-Diacyl-sn-glycerol ditetradecanoyl = ADP + 1,2-ditetradecanoyl-sn-glycerol 3-phosphate

Names: diacylglycerol kinase (n-C14:0); DAGK140; diacylglycerol kinase (ATP)
EC numbers: 2.7.1.107 (diacylglycerol kinase (ATP))
Source identifiers: ModelSEED rxn08295
MetaNetX MNXR135766
